YIL067C (SGD:S000001329)
GO-CAM causal activity model. Organism: Saccharomyces cerevisiae S288C.

Annotated activities:
- YIL067C has no recorded molecular function [GO_REF:0000015]
- YIL067C has no recorded biological process [GO_REF:0000015]
Other statements:
- YIL067C (located in fungal-type vacuole) [PMID 14562095]